Reaction: Phosphate + Succinyl-CoA + 8-Azaguanosine-5'-diphosphate <-> Coenzyme A + Succinate + 8-Azaguanosine-5'-triphosphate (SABIO-RK)

Sus scrofa: succinate---CoA ligase (GDP-forming) (EC 6.2.1.4).
  Succinyl-CoA + 8-Azaguanosine-5'-diphosphate + Phosphate => 8-Azaguanosine-5'-triphosphate + Succinate + Coenzyme A; rate law Michaelis-Menten; pH 7.4; concentration(Mg2+) 0.01 M, concentration(Succinyl-CoA) 5e-05 M, Km(8-Azaguanosine-5'-diphosphate) 9.6e-05 ± 1.7e-05 M, concentration(Phosphate) 0.002 M, concentration(8-Azaguanosine-5'-diphosphate) 2e-05 to 0.0001 M
  8-Azaguanosine-5'-diphosphate + Succinyl-CoA + Phosphate => Succinate + Coenzyme A + 8-Azaguanosine-5'-triphosphate; rate law Michaelis-Menten; pH 7.4; concentration(Mg2+) 0.01 M, Km(8-Azaguanosine-5'-diphosphate) 8.2e-05 ± 1.2e-05 M, concentration(Succinyl-CoA) 5e-05 M, concentration(8-Azaguanosine-5'-diphosphate) 2e-05 to 0.0001 M, concentration(Phosphate) 0.001 M
  Succinyl-CoA + 8-Azaguanosine-5'-diphosphate + Phosphate => Coenzyme A + Succinate + 8-Azaguanosine-5'-triphosphate; rate law Michaelis-Menten; pH 7.4; concentration(Succinyl-CoA) 5e-05 M, concentration(Mg2+) 0.01 M, concentration(Phosphate) 0.0007 M, Km(8-Azaguanosine-5'-diphosphate) 5.2e-05 ± 1e-05 M, concentration(8-Azaguanosine-5'-diphosphate) 2e-05 to 0.0001 M
  8-Azaguanosine-5'-diphosphate + Phosphate + Succinyl-CoA => 8-Azaguanosine-5'-triphosphate + Succinate + Coenzyme A; rate law Michaelis-Menten; pH 7.4; concentration(Phosphate) 0.0005 M, concentration(8-Azaguanosine-5'-diphosphate) 2e-05 to 0.0001 M, concentration(Mg2+) 0.01 M, Km(8-Azaguanosine-5'-diphosphate) 4.7e-05 ± 7e-06 M, concentration(Succinyl-CoA) 5e-05 M
  8-Azaguanosine-5'-diphosphate + Succinyl-CoA + Phosphate => 8-Azaguanosine-5'-triphosphate + Coenzyme A + Succinate; rate law Michaelis-Menten; pH 7.4; concentration(Succinyl-CoA) 5e-05 M, concentration(8-Azaguanosine-5'-diphosphate) 5e-05 M, concentration(Mg2+) 0.01 M, concentration(Phosphate) 0.0005 to 0.002 M, Km(Phosphate) 0.00048 ± 7.4e-05 M
  8-Azaguanosine-5'-diphosphate + Succinyl-CoA + Phosphate => Coenzyme A + Succinate + 8-Azaguanosine-5'-triphosphate; rate law Michaelis-Menten; pH 7.4; concentration(Mg2+) 0.01 M, Km(Phosphate) 0.00038 ± 9.4e-05 M, concentration(Phosphate) 0.0005 to 0.002 M, concentration(Succinyl-CoA) 3e-05 M, concentration(8-Azaguanosine-5'-diphosphate) 5e-05 M
  Phosphate + Succinyl-CoA + 8-Azaguanosine-5'-diphosphate => 8-Azaguanosine-5'-triphosphate + Succinate + Coenzyme A; rate law Michaelis-Menten; pH 7.4; concentration(Succinyl-CoA) 2e-05 M, concentration(Mg2+) 0.01 M, Km(Phosphate) 0.00015 ± 4.2e-05 M, concentration(Phosphate) 0.0005 to 0.002 M, concentration(8-Azaguanosine-5'-diphosphate) 5e-05 M
  8-Azaguanosine-5'-diphosphate + Succinyl-CoA + Phosphate => 8-Azaguanosine-5'-triphosphate + Coenzyme A + Succinate; rate law Michaelis-Menten; pH 7.4; concentration(8-Azaguanosine-5'-diphosphate) 0.0001 M, concentration(Mg2+) 0.01 M, Km(8-Azaguanosine-5'-diphosphate) 1e-05 ± 5.2e-06 M, concentration(Phosphate) 0.001 M, concentration(Succinyl-CoA) 2e-05 to 0.0001 M
  8-Azaguanosine-5'-diphosphate + Phosphate + Succinyl-CoA => 8-Azaguanosine-5'-triphosphate + Succinate + Coenzyme A; rate law Michaelis-Menten; pH 7.4; concentration(8-Azaguanosine-5'-diphosphate) 5e-05 M, concentration(Succinyl-CoA) 2e-05 to 0.0001 M, Km(8-Azaguanosine-5'-diphosphate) 2.3e-05 ± 4.7e-06 M, concentration(Mg2+) 0.01 M, concentration(Phosphate) 0.001 M
  Succinyl-CoA + Phosphate + 8-Azaguanosine-5'-diphosphate => 8-Azaguanosine-5'-triphosphate + Coenzyme A + Succinate; rate law Michaelis-Menten; pH 7.4; Km(8-Azaguanosine-5'-diphosphate) 3.5e-05 ± 9.5e-06 M, concentration(Succinyl-CoA) 2e-05 to 0.0001 M, concentration(Phosphate) 0.001 M, concentration(Mg2+) 0.01 M, concentration(8-Azaguanosine-5'-diphosphate) 2e-05 M
  8-Azaguanosine-5'-triphosphate + Coenzyme A + Succinate => Phosphate + Succinyl-CoA + 8-Azaguanosine-5'-diphosphate; rate law Michaelis-Menten; pH 7.4; Km(Coenzyme A) 4.7e-06 ± 1.8e-06 M, concentration(Mg2+) 0.01 M, concentration(Coenzyme A) 2.5e-05 to 0.0001 M, concentration(8-Azaguanosine-5'-triphosphate) 0.0001 M, concentration(Succinate) 0.001 M
  8-Azaguanosine-5'-triphosphate + Succinate + Coenzyme A => 8-Azaguanosine-5'-diphosphate + Succinyl-CoA + Phosphate; rate law Michaelis-Menten; pH 7.4; Km(Coenzyme A) 6.8e-06 ± 9e-07 M, concentration(8-Azaguanosine-5'-triphosphate) 5e-05 M, concentration(Mg2+) 0.01 M, concentration(Succinate) 0.001 M, concentration(Coenzyme A) 2.5e-05 to 0.0001 M
  Coenzyme A + Succinate + 8-Azaguanosine-5'-triphosphate => Phosphate + Succinyl-CoA + 8-Azaguanosine-5'-diphosphate; rate law Michaelis-Menten; pH 7.4; concentration(8-Azaguanosine-5'-triphosphate) 3e-05 M, concentration(Coenzyme A) 2.5e-05 to 0.0001 M, concentration(Mg2+) 0.01 M, concentration(Succinate) 0.001 M, Km(Coenzyme A) 8.7e-06 ± 3.5e-06 M